Flavonoids-Based Delivery Systems towards Cancer Therapies
Flavonoids-Based Delivery Systems towards Cancer Therapies. Miguel Ferreira, et al. Bioengineering (Basel). 2022 May;9(5):197. PMC9137930, F4

Representation of the apoptotic pathway mediated by flavonoids.

Candidate Homo sapiens genes, from OCR of the figure and alias matching: BAX, APAF1, BID
